Automatic matches of the figure's words to Homo sapiens gene names (unchecked): APOC1, APOC2, MMP1, SERPINA3, TIMP1, STAT3, SOCS3, TYK2, CCL2, JAK1, JAK2, LIF, OSM, STAT5A, HRAS, GRB2, RAC1

Caption: Regulation of immune response as the most relevant pathway in the infested susceptible (S) skin. Regulation of immune response was predicted for the TopDEGs from S hosts after tick infestation, highlighted in cyan. Red circles represent over-expression: higher the value, stronger the intensity of red. Network object symbols follow the Metacore® reference guide according to the protein class (https://portal.genego.com/legends/MetaCoreQuickReferenceGuide.pdf), and their names may occasionally differ between tables and the figure due to the MetaBase®
Paper: Network analysis uncovers putative genes affecting resistance to tick infestation in Braford cattle skin. Daniela D. Moré, et al. BMC Genomics. 2019;20:998. PMC6923859, F4
Pathway figure: Regulation of immune response as the most relevant pathway in the infested susceptible (S) skin
